Curated chemical-gene interactions, Comparative Toxicogenomics Database
Organism: Sus scrofa

The compound results in increased expression of protein:
- FN1, SERPINE1 (PMID 26908192)

The compound results in increased expression of mRNA:
- TGFB1 (PMID 26908192)

Interactions in context:
- pyrazolanthrone inhibits the reaction [the compound results in increased expression of FN1 protein] (PMID 26908192)
- pyrazolanthrone inhibits the reaction [the compound results in increased expression of SERPINE1 protein] (PMID 26908192)
- the compound results in increased secretion of and results in increased activity of TGFB1 protein (PMID 26908192)
- pyrazolanthrone inhibits the reaction [the compound results in increased expression of TGFB1 mRNA] (PMID 26908192)

Compound: Arecoline (MeSH D001115)
